GUCY1A1: pathway-derived functional interactions
Reactome functional interaction network. Organism: Homo sapiens.

- GUCY1A1 is functionally linked, without direction, to [same complex, same reaction] GUCY1B1, GUCY1B2.
- GUCY1A1 is functionally linked, without direction, to [same reaction] GUCY1A2.